Emerging Roles for Non-canonical NFKB Signaling in the Modulation of Inflammatory Bowel Disease Pathobiology
Emerging Roles for Non-canonical NF-κB Signaling in the Modulation of Inflammatory Bowel Disease Pathobiology. Dylan K. McDaniel, et al. Inflamm Bowel Dis. ;22(9):2265-2279. PMC4992436, F1

This schematic demonstrates some of the major steps associated with the canonical NF-κB signaling pathway under both unstimulated and stimulated conditions. The canonical pathway is triggered by a variety of stimuli that activate diverse receptors, such pattern recognition receptors, TNF receptors, and proinflammatory cytokine receptors. In this representative image, the TNF receptor is shown. When unstimulated, the IKK complex composed of NEMO (IKKγ), IKKβ, and IKKα, along with the heterodimer composed of NF-κB proteins RelA and p50 are inactive and located in the cytoplasm. The binding of a ligand to the cell surface receptor, such as TNF binding to TNF receptor, leads to the recruitment of adaptor proteins, such as TRAF2 or TRAF5 and TAK1. This upstream activity leads to the phosphorylation and activation of the regulatory subunit of the IKK complex, NEMO, which in turn leads to the phosphorylation of the catalytic subunit of the IKK complex, IKKβ. IKKβ then mediates the phosphorylation and induction of proteosomal degradation of IκBα, which then allows for nuclear localization of the heterodimer RelA/p50. Nuclear localization leads to the transcription of proinflammatory cytokines such as TNF, IL-1β, and IL-6.

Possible Homo sapiens genes, matched automatically to the figure's text: TNF, TRAF2, TRAF5, RELA, IL1B
